hsa-miR-3609
Homo sapiens, DIANA-TarBase

Experimentally supported targets (63):
ADNP2, AKAP17A, AKT3, APOBEC3G, ARF6, BTG2, CBX5, CD274, CDKN1B, CELF2, CORO1C, ELOA, FBXO46, G2E3, GNA12, GPD2, HELZ, HIPK1, IFI44L, INIP, ITGB8, JAK1, KDM4C, KRT10, LIF,
LMBR1, MAPK1, MED17, MIDN, MKI67, MRPL3, MSI2, NAPB, NCOR1, NF1, NLK, NPAT, NUFIP2, NUP160, PCDHGB6, PIK3R1, PKN2, POU2F1, PPIL2, PRKAB2, PUM2, RBPJ, REV3L, RRN3, SLC36A1,
SOD2, SON, SPATS2, TAOK3, TMED7, TMEM181, TMOD3, TNFAIP3, TRIM22, ZFYVE21, ZKSCAN1, ZNF22-AS1, ZNF81
